epitestosterone 17-O-(beta-D-glucuronate)(in) + ATP + H2O = epitestosterone 17-O-(beta-D-glucuronate)(out) + ADP + phosphate + H(+)
Rhea reaction RHEA:86839

Left side:
- epitestosterone 17-O-(beta-D-glucuronate) [epitestosterone 17-O-(β-D-glucuronide)(1−)] (inside): CHEBI:136673; formula C25H35O8, charge -1; SMILES C[C@]12CC[C@H]3[C@@H](CCC4=CC(=O)CC[C@@]43C)[C@@H]1CC[C@H]2O[C@@H]1O[C@H](C(=O)[O-])[C@@H](O)[C@H](O)[C@H]1O
- ATP [ATP(4−)]: CHEBI:30616; formula C10H12N5O13P3, charge -4; SMILES Nc1ncnc2c1ncn2[C@@H]1O[C@H](COP(=O)([O-])OP(=O)([O-])OP(=O)([O-])[O-])[C@@H](O)[C@H]1O
- H2O [water]: CHEBI:15377; formula H2O, charge 0; SMILES O
Right side:
- epitestosterone 17-O-(beta-D-glucuronate) [epitestosterone 17-O-(β-D-glucuronide)(1−)] (outside): CHEBI:136673; formula C25H35O8, charge -1; SMILES C[C@]12CC[C@H]3[C@@H](CCC4=CC(=O)CC[C@@]43C)[C@@H]1CC[C@H]2O[C@@H]1O[C@H](C(=O)[O-])[C@@H](O)[C@H](O)[C@H]1O
- ADP [ADP(3−)]: CHEBI:456216; formula C10H12N5O10P2, charge -3; SMILES Nc1ncnc2c1ncn2[C@@H]1O[C@H](COP(=O)([O-])OP(=O)([O-])[O-])[C@@H](O)[C@H]1O
- phosphate [hydrogenphosphate]: CHEBI:43474; formula HO4P, charge -2; SMILES O=P([O-])([O-])O
- H(+) [hydron]: CHEBI:15378; formula H, charge 1; SMILES [H+]
Reaction SMILES (left to right): [H][C@@]12CCC3=CC(=O)CC[C@]3(C)[C@@]1([H])CC[C@]1(C)[C@H](O[C@@H]3O[C@H](C(=O)[O-])[C@@H](O)[C@H](O)[C@H]3O)CC[C@@]21[H].NC1=NC=NC2=C1N=CN2[C@@H]1O[C@H](COP(=O)([O-])OP(=O)([O-])OP(=O)([O-])[O-])[C@@H](O)[C@H]1O.[H]O[H]>>[H][C@@]12CCC3=CC(=O)CC[C@]3(C)[C@@]1([H])CC[C@]1(C)[C@H](O[C@@H]3O[C@H](C(=O)[O-])[C@@H](O)[C@H](O)[C@H]3O)CC[C@@]21[H].NC1=NC=NC2=C1N=CN2[C@@H]1O[C@H](COP(=O)([O-])OP(=O)([O-])[O-])[C@@H](O)[C@H]1O.O=P([O-])([O-])O.[H+]
Status: approved, transport across a membrane, chemically balanced.
Specific form of: a beta-D-glucuronoside(in) + ATP + H2O = a beta-D-glucuronoside(out) + ADP + phosphate + H(+) (RHEA:86935)

Enzymes curated in Swiss-Prot (7 proteins, 4 organisms):
- Homo sapiens (Human): ABCC3, ATP-binding cassette sub-family C member 3 (O15438; physiological direction left-to-right; experimental; PMID:31704245); ABCC2, ATP-binding cassette sub-family C member 2 (Q92887; physiological direction left-to-right; experimental; PMID:31704245)
- Mus musculus (Mouse): Abcc3, ATP-binding cassette sub-family C member 3 (B2RX12; physiological direction left-to-right; by similarity); Abcc2, ATP-binding cassette sub-family C member 2 (Q8VI47; physiological direction left-to-right; by similarity)
- Oryctolagus cuniculus (Rabbit): ABCC2, ATP-binding cassette sub-family C member 2 (Q28689; physiological direction left-to-right; by similarity)
- Rattus norvegicus (Rat): Abcc3, ATP-binding cassette sub-family C member 3 (O88563; physiological direction left-to-right; by similarity); Abcc2, ATP-binding cassette sub-family C member 2 (Q63120; physiological direction left-to-right; by similarity)

Literature: PMID:31704245
